G protein-coupled receptor 3
KEGG ortholog K04311
Symbol: GPR3

Functional classification
* KEGG Orthology (KO) > Brite Hierarchies > Protein families: signaling and cellular processes > G protein-coupled receptors
* G protein-coupled receptors > Rhodopsin family > Others > Orphan GPCRs / unclassified GPCRs

Genes in model organisms
* Homo sapiens (human): GPR3
* Mus musculus (house mouse): Gpr3
* Rattus norvegicus (rat): Gpr3

References
* Song ZH et al. Molecular cloning and chromosomal localization of human genes encoding three closely related G protein-coupled receptors. Genomics 28:347-9 (1995) PMID:8530049
